# PAX3 (paired box 3)

Organism: Homo sapiens
Source: CollecTRI
Content: signed transcription factor to target gene interactions collected from curated and text-mined resources

Activated targets (17):
- ST8SIA4 (ST8 alpha-N-acetyl-neuraminide alpha-2,8-sialyltransferase 4): GEREDB; PMID 10770948
- MYOD1 (myogenic differentiation 1): ExTRI, GEREDB, SIGNOR, TFactS; PMID 10529415, 11262400, 14732408, 18508329, 18854138, 20605921, 20978076
- TBX2 (T-box transcription factor 2): ExTRI, SIGNOR; PMID 23020925, 25211658
- CXCR4 (C-X-C motif chemokine receptor 4): ExTRI, TRRUST; PMID 20068066
- SOX10 (SRY-box transcription factor 10): GEREDB; PMID 11032856
- BCL2L1 (BCL2 like 1): ExTRI, TRRUST; PMID 10871843
- NEUROG2 (neurogenin 2): ExTRI, Pavlidis2021; PMID 18308300, 20833714, 21169561
- MITF (melanocyte inducing transcription factor): ExTRI, TRRUST; PMID 10480898, 10644012, 10942418, 10982026, 11237412, 11830592, 19026785, 19074888, 19403660, 20925909, 21519923, 21965087 and 2 more
- TGFB2 (transforming growth factor beta 2): CytReg; PMID 16787918
- PITX2 (paired like homeodomain 2): SIGNOR; PMID 21143873
- PAX2 (paired box 2): GEREDB; PMID 11641229
- HES1 (hes family bHLH transcription factor 1): ExTRI, Pavlidis2021; PMID 18308300, 20833714, 21169561
- LBX1 (ladybird homeobox 1): ExTRI, GEREDB; PMID 12522123, 17492753, 9622616
- FOXD3 (forkhead box D3): GEREDB; PMID 16386728
- MYF5 (myogenic factor 5): ExTRI, GEREDB, NTNU curated, SIGNOR; PMID 16951257, 17039375, 19757389, 23384562, 24036067
- MYOG (myogenin): ExTRI, GEREDB; PMID 11262400, 22710712
- FGFR4 (fibroblast growth factor receptor 4): GEREDB, SIGNOR; PMID 19100251, 25211658

Repressed targets (9):
- MBP (myelin basic protein): ExTRI, GEREDB; PMID 22532290, 7546735
- MSX2 (msh homeobox 2): ExTRI, NTNU curated; PMID 11807043
- CDKN2A (cyclin dependent kinase inhibitor 2A): ExTRI, GEREDB; PMID 17986608, 19047133
- FOXG1 (forkhead box G1): GEREDB; PMID 19149881
- PAX6 (paired box 6): GEREDB; PMID 19149881
- PDGFRA (platelet derived growth factor receptor alpha): ExTRI, GEREDB; PMID 10411402, 9632796
- CDKN1B (cyclin dependent kinase inhibitor 1B): GEREDB; PMID 17350164
- BAX (BCL2 associated X, apoptosis regulator): GEREDB; PMID 18053811
- DCT (dopachrome tautomerase): GEREDB, TFactS; PMID 16857183, 1999537

Targets with no sign in the literature, counted as activated by default (90):
- CDK4 (cyclin dependent kinase 4): ExTRI; PMID 23469153
- WNT1 (Wnt family member 1): ExTRI; PMID 18086577
- ACKR3 (atypical chemokine receptor 3): ExTRI; PMID 20068066
- BCL2 (BCL2 apoptosis regulator): ExTRI; PMID 20435036
- ACSS1 (acyl-CoA synthetase short chain family member 1): ExTRI; PMID 14960588
- FGFR1 (fibroblast growth factor receptor 1): ExTRI; PMID 11756440
- USF1 (upstream transcription factor 1): ExTRI; PMID 19087304
- ITGAX (integrin subunit alpha X): ExTRI; PMID 9295357
- PTH (parathyroid hormone): ExTRI; PMID 12810570
- PHOX2A (paired like homeobox 2A): ExTRI; PMID 11549713
- RECK (reversion inducing cysteine rich protein with kazal motifs): ExTRI; PMID 16377629
- SCGB1A1 (secretoglobin family 1A member 1): ExTRI; PMID 7759528
- MIF (macrophage migration inhibitory factor): ExTRI; PMID 18034423
- GJB2 (gap junction protein beta 2): ExTRI; PMID 11335942
- SETDB1 (SET domain bifurcated histone lysine methyltransferase 1): ExTRI; PMID 17142323
- REG1A (regenerating family member 1 alpha): ExTRI; PMID 15109306
- IPO13 (importin 13): ExTRI; PMID 15143176
- SMARCC1 (SWI/SNF related BAF chromatin remodeling complex subunit C1): ExTRI; PMID 16288722
- SLC2A4 (solute carrier family 2 member 4): ExTRI; PMID 12414908
- VCAN (versican): GEREDB; PMID 9486530
- GHRHR (growth hormone releasing hormone receptor): ExTRI; PMID 19878288
- SFTPB (surfactant protein B): ExTRI; PMID 12161428
- KDR (kinase insert domain receptor): ExTRI; PMID 14684628, 16574784, 16678129, 18006642
- CDKN1C (cyclin dependent kinase inhibitor 1C): ExTRI, NTNU curated; PMID 17986608
- CCN3 (cellular communication network factor 3): ExTRI; PMID 21423212
- CISH (cytokine inducible SH2 containing protein): ExTRI; PMID 18308300
- CDH3 (cadherin 3): ExTRI; PMID 22710718
- FN1 (fibronectin 1): ExTRI; PMID 10480898
- ID4 (inhibitor of DNA binding 4): ExTRI; PMID 9516472
- AHR (aryl hydrocarbon receptor): ExTRI; PMID 22728919
- CXCL14 (C-X-C motif chemokine ligand 14): GEREDB; PMID 19488965
- FGF2 (fibroblast growth factor 2): ExTRI; PMID 10330138
- HLA-DQB1 (major histocompatibility complex, class II, DQ beta 1): ExTRI; PMID 19814781
- TNIP1 (TNFAIP3 interacting protein 1): ExTRI; PMID 23464785
- HAND1 (heart and neural crest derivatives expressed 1): ExTRI; PMID 12527202
- CD3E (CD3 epsilon subunit of T-cell receptor complex): ExTRI; PMID 15879122
- TYRP1 (tyrosinase related protein 1): ExTRI; PMID 10480898
- AXL (AXL receptor tyrosine kinase): ExTRI; PMID 18522535
- LMO4 (LIM domain only 4): ExTRI; PMID 9736723
- DCK (deoxycytidine kinase): ExTRI; PMID 14514691
- OPRM1 (opioid receptor mu 1): ExTRI; PMID 12670713, 15703380
- RETN (resistin): ExTRI; PMID 15338456
- TYR (tyrosinase): ExTRI; PMID 11237412
- CALM1 (calmodulin 1): ExTRI; PMID 10945244
- GFAP (glial fibrillary acidic protein): ExTRI; PMID 21371476
- FCGRT (Fc gamma receptor and transporter): ExTRI; PMID 15132949
- MYH13 (myosin heavy chain 13): ExTRI; PMID 15572681
- TGFBR2 (transforming growth factor beta receptor 2): ExTRI; PMID 16787918
- CNR1 (cannabinoid receptor 1): ExTRI; PMID 15688035
- CDC42SE2 (CDC42 small effector 2): ExTRI; PMID 17710433
- GCGR (glucagon receptor): ExTRI; PMID 11453669
- EPHA2 (EPH receptor A2): ExTRI, NTNU curated; PMID 15688035
- LTB (lymphotoxin beta): ExTRI; PMID 15910501
- ALDH7A1 (aldehyde dehydrogenase 7 family member A1): ExTRI; PMID 11943774
- FABP7 (fatty acid binding protein 7): ExTRI; PMID 24760871
- RET (ret proto-oncogene): ExTRI; PMID 19853745, 21677782
- POU3F2 (POU class 3 homeobox 2): ExTRI; PMID 22988297
- PCDH10 (protocadherin 10): ExTRI; PMID 21237250
- F10 (coagulation factor X): ExTRI; PMID 11159521
- PAX3 (paired box 3): ExTRI; PMID 10411402, 10866659, 11714666, 12095979, 14665670, 15465489, 17954266, 17986608, 23081715, 24760871, 7862145
- GSK3B (glycogen synthase kinase 3 beta): ExTRI; PMID 24577092
- EGFR (epidermal growth factor receptor): ExTRI; PMID 20435036
- PTPN1 (protein tyrosine phosphatase non-receptor type 1): ExTRI; PMID 11316810
- EYA1 (EYA transcriptional coactivator and phosphatase 1): ExTRI; PMID 23874334
- ITGAD (integrin subunit alpha D): ExTRI; PMID 10722744
- SHH (sonic hedgehog signaling molecule): TRRUST; PMID 20569257
- C4A (complement C4A (Chido/Rodgers blood group)): ExTRI; PMID 10605024
- BMP4 (bone morphogenetic protein 4): ExTRI; PMID 15688035
- MAOA (monoamine oxidase A): ExTRI; PMID 22628545
- MAOB (monoamine oxidase B): ExTRI; PMID 11259630
- CPT1A (carnitine palmitoyltransferase 1A): ExTRI; PMID 22533991
- NRP1 (neuropilin 1): ExTRI; PMID 20950431
- DPYD (dihydropyrimidine dehydrogenase): ExTRI; PMID 16806531
- PTGS1 (prostaglandin-endoperoxide synthase 1): ExTRI; PMID 18599619
- MET (MET proto-oncogene, receptor tyrosine kinase): ExTRI, GEREDB, TRRUST; PMID 20067553, 8633043
- H1-6 (H1.6 linker histone, cluster member): ExTRI; PMID 12210738, 12297531
- PROS1 (protein S): ExTRI; PMID 20200160
- PARP1 (poly(ADP-ribose) polymerase 1): ExTRI; PMID 15777284
- GSC (goosecoid homeobox): ExTRI; PMID 11714666
- KCNN3 (potassium calcium-activated channel subfamily N member 3): ExTRI; PMID 20682843
- SOSTDC1 (sclerostin domain containing 1): GEREDB; PMID 18483623
- EPHA4 (EPH receptor A4): ExTRI, NTNU curated; PMID 15688035
- DPYSL2 (dihydropyrimidinase like 2): TRRUST; PMID 17229153
- AKT1 (AKT serine/threonine kinase 1): ExTRI; PMID 10602488
- YEATS4 (YEATS domain containing 4): ExTRI; PMID 20153453
- CNTF (ciliary neurotrophic factor): ExTRI, NTNU curated; PMID 16684879
- LCAT (lecithin-cholesterol acyltransferase): ExTRI; PMID 9610763
- PDGFB (platelet derived growth factor subunit B): ExTRI; PMID 8662647
- SP1 (Sp1 transcription factor): ExTRI; PMID 12513689
- TP53 (tumor protein p53): ExTRI; PMID 18053811
